Organism: Homo sapiens

Regulation collected from pathway and interaction resources:
1. MYC (Myc proto-oncogene protein) activates [this gene product] [SPIKE; PMID 17093053]
2. Signalling regulators without a cited paper, each activates [this gene product]: ARAF [Wang]
3. FOXP3 (Forkhead box protein P3) regulates transcription of [this gene product] [HTRIdb; PMID 20554955]
4. hsa-miR-30a-5p targets the mRNA of [this gene product] [miRTarBase; PMID 26840300]
5. hsa-miR-30b-5p targets the mRNA of [this gene product] [miRTarBase; PMID 26840300]
6. hsa-miR-30e-5p;hsa-miR-30e targets the mRNA of [this gene product] [miRTarBase; PMID 26840300]
7. Small molecules without a cited paper, each acts on [this gene product]: 4212 [CancerDrugsDB]

Intercellular roles and location: intracellular

Target: MBNL1
Identifier: Q9NR56
Protein name: Muscleblind-like protein 1